RPS19B (SGD:S000005246)
GO-CAM causal activity model. Organism: Saccharomyces cerevisiae S288C.

Annotated activities:
- RPS19B acts in ribosomal small subunit biogenesis [mutant phenotype: PMID 16159874]
- RPS19B acts in ribosomal subunit export from nucleus [mutant phenotype: PMID 16159874]
- RPS19B has structural constituent of ribosome [direct assay: PMID 6814480]
Other statements:
- RPS19B (part of cytosolic small ribosomal subunit) [direct assay: PMID 6814480]